WP5218 (SBML model, repository wikipathways/SARS-CoV-2-WikiPathways) (part 2 of 2)
Converted automatically from a diagram. The converter did not recognize some arrows, so a reaction below may stand for an inhibition or another kind of link.

Dendriti Follicular and extrafollicular B cell activation in the lymph node. Extrafollicular B cell activation by SARS-CoV-2
[CONVERSION:cb0fe] Interaction is not connected [STIMULATION:ec2cd] Invalid interaction type. [TBAR:iddb3fe50c] Invalid interaction type. [MODIFICATION:id39e9aeb3] Invalid interaction type. [STIMULATION:idee2d3f37] Invalid interaction type. [TBAR:idadf3fe89] Invalid interaction type. [LINE:f0b2d] Invalid interaction type. [TBAR:c2e0c] Invalid interaction type. [STIMULATION:e2944] Invalid interaction type. [TBAR:c2776] Invalid interaction type. [MODIFICATION:d935e] Invalid interaction type. [STIMULATION:c8362] Invalid interaction type. [STIMULATION:ide4585369] Invalid interaction type. [MODIFICATION:c4b66] Invalid interaction type. [STIMULATION:d17a5] Invalid interaction type. [MODIFICATION:bed59] Invalid interaction type. [STIMULATION:e6061] Invalid interaction type. [TBAR:b1ed6] Invalid interaction type. [LINE:f6c19] Invalid interaction type. [MODIFICATION:d533e] Invalid interaction type. [MODIFICATION:da6ab] Invalid interaction type. [MODIFICATION:id8b549d69] Invalid interaction type. [TBAR:id3d0001af] Invalid interaction type. [STIMULATION:id9ce97bca] Invalid interaction type. [STIMULATION:id92c8964b] Invalid interaction type. [STIMULATION:ced24] Invalid interaction type. [TBAR:cac48] Invalid interaction type. [TBAR:c1f28] Invalid interaction type. [LINE:c3f41] Invalid interaction type. [MODIFICATION:c7c9a] Invalid interaction type. [LINE:d535d] Invalid interaction type. [STIMULATION:ae065] Invalid interaction type. [MODIFICATION:aaa1d] Invalid interaction type. [TBAR:id3b9d45a7] Invalid interaction type. [LINE:e08f4] Invalid interaction type. [STIMULATION:ida4584764] Invalid interaction type. [STIMULATION:c4a12] Invalid interaction type. [STIMULATION:c4a13] Invalid interaction type. [B cell:e2463] Shape can not be part of reaction. Tranforming to Unknown [Dendritic cell:ee14b] Shape can not be part of reaction. Tranforming to Unknown [B cell:b74fd] Shape can not be part of reaction. Tranforming to Unknown [T cell:d1094] Shape can not be part of reaction. Tranforming to Unknown [iNKT cell:ecc6e] Shape can not be part of reaction. Tranforming to Unknown [plasmablast:f890d] Shape can not be part of reaction. Tranforming to Unknown [auto- antibody:cb7c7] Shape can not be part of reaction. Tranforming to Unknown [Follicular dendritic cell:be609] Shape can not be part of reaction. Tranforming to Unknown [Tfh cell :fc528] Shape can not be part of reaction. Tranforming to Unknown [Memory B cell:ee5c7] Shape can not be part of reaction. Tranforming to Unknown [plasmablast:c890f] Shape can not be part of reaction. Tranforming to Unknown [DN2 B cell:a4e0f] Shape can not be part of reaction. Tranforming to Unknown [plasmablast:eb1d4] Shape can not be part of reaction. Tranforming to Unknown [B cell :ef5a4] Shape can not be part of reaction. Tranforming to Unknown [auto- antibody:cc748] Shape can not be part of reaction. Tranforming to Unknown [plasma cell:a32a6] Shape can not be part of reaction. Tranforming to Unknown [Tfh cell:e285d] Shape can not be part of reaction. Tranforming to Unknown [B cell:e5e21] Shape can not be part of reaction. Tranforming to Unknown [-:-] Miriam data (PUBMED: 33326765) for ec2cd already exists. Ignoring... [-:-] Miriam data (PUBMED: 33326765) for ec2cd already exists. Ignoring... [ReducedPhysicalStimulationReaction:ec2cd] Reaction should contain only one reactant and one product. [HeterodimerAssociationReaction:id28e4c107] Reaction should contain at least 2 reactants. GraphId: id28e4c107 [HeterodimerAssociationReaction:fbbc4] Reaction should contain at least 2 reactants. GraphId: fbbc4 [-:-] Miriam data (PUBMED: 30874345) for id381d2378 already exists. Ignoring... [HeterodimerAssociationReaction:ida1247f8d] Reaction should contain at least 2 reactants. GraphId: ida1247f8d [HeterodimerAssociationReaction:f4882] Reaction should contain at least 2 reactants. GraphId: f4882 [HeterodimerAssociationReaction:id3bc6dbf7] Reaction should contain at least 2 reactants. GraphId: id3bc6dbf7 [HeterodimerAssociationReaction:id31c40a52] Reaction should contain at least 2 reactants. GraphId: id31c40a52 [HeterodimerAssociationReaction:id40f58628] Reaction should contain at least 2 reactants. GraphId: id40f58628 [HeterodimerAssociationReaction:e5f03] Reaction should contain at least 2 reactants. GraphId: e5f03

- SLAMF7 [T cell - B cell border]: symbol species_121; initial 0; Ensembl ENSG00000026751
- FOXO1 [Follicle ]: symbol species_122; initial 0; Ensembl ENSG00000150907. Transcription factor FOXO1 inhibits T-bet-mediated effector functions and promotes memory CD8(+) T cell differentiation.
- Antibody diversification  [Follicle ]: symbol species_123; initial 0
- IFN-α [default]: symbol species_124; initial 0; UniProt P48551 IFNAR2
- XBP1 [Follicle ]: symbol species_125; initial 0; Ensembl ENSG00000100219. X-box binding protein-1 (XBP-1) is esssential for plasma cell differentiation.
- IRF8 [comp_3]: symbol species_126; initial 0; Ensembl ENSG00000140968. IRF8 dampens signaling via BCR and facilitates antigen-specific interaction with T helper cells. It also promotes antibody affinity maturation while antagonizing IRF4 driven differentiation of plasmablasts. High IRF8:IRF4 ratio promotes GC differentiation.
- S [Follicle ]: symbol species_127; initial 0; UniProt P0DTC2 S. Spike protein
- Class Switch 
Recombination [comp_3]: symbol species_128; initial 0
- IgM [T cell - B cell border]: symbol species_129; initial 0
- Blimp1 [comp_3]: symbol species_130; initial 0; Ensembl ENSG00000057657. PRDM1/Blimp-1 (B lymphocyte-induced maturation protein-1): Upregulation of Blimp-1 expression is associated with plasmablast differentiation.
- IgM
 [T cell - B cell border]: symbol species_131; initial 0
- IFN-γ
 [default]: symbol species_132; initial 0; UniProt P01579 IFNG
- IFNG-AS1 [T cell - B cell border]: symbol species_133; initial 0; Ensembl ENSG00000255733
- Class Switch Recombination [Follicle ]: symbol species_134; initial 0
- IFITM1 [T cell - B cell border]: symbol species_135; initial 0; Ensembl ENSG00000185885
- BLNK [default]: symbol species_136; initial 0; Ensembl ENSG00000095585
- TBX21
 [comp_3]: symbol species_137; initial 0; UniProt Q9UL17 TBX21. T-bet expression influences TFH, as a lack of T-bet correlates with increased frequency of TFH
- Dendritic
cell [T cell - B cell border]: symbol species_138; initial 0
- IFIT2 [default]: symbol species_139; initial 0; Ensembl ENSG00000119922
- N [T cell - B cell border]: symbol species_140; initial 0; UniProt P0DTC9 N. Nucleocapsid protein, N
- B cell
 [Extrafollicular area]: symbol species_141; initial 0. Naive B cells traffic between secondary lymphoid organs to maximize clonal exposure to different sets of antigens. The response starts with the B cell binding antigen throug their surface immunoglobulin. The binding induces the B cell to migrate to the T cell rich zone.
- CD19 [default]: symbol species_142; initial 0; Ensembl ENSG00000177455
- TMSB10 [T cell - B cell border]: symbol species_143; initial 0; Ensembl ENSG00000034510. gene TMSB10 is Pax5-repressed
- PD1 [T cell - B cell border]: symbol species_144; initial 0; Ensembl ENSG00000188389. PDCD1/PD1
- Somatic Hypermutation  [Follicle ]: symbol species_145; initial 0
- CXCR5 [comp_3]: symbol species_146; initial 0; Ensembl ENSG00000160683
- HSPA8 [T cell - B cell border]: symbol species_147; initial 0; Ensembl ENSG00000109971. associated with metabolic processes and autophagy
- CD35 [Follicle ]: symbol species_148; initial 0; Ensembl ENSG00000203710. CD35 or CR1
- BAFF [T cell - B cell border]: symbol species_149; initial 0; UniProt Q9Y275 TNFSF13B. B cell activating factor (BAFF)
- CCL21 [default]: symbol species_150; initial 0; Ensembl ENSG00000137077
- IFN-γ
 [comp_3]: symbol species_151; initial 0; UniProt P01579 IFNG
- IL-10 [Follicle ]: symbol species_152; initial 0; Ensembl ENSG00000136634

Reactions
1. ec2cd: T cell [T cell - B cell border] + IL6  [comp_3] => Tfh cell  [comp_3]
   complete inhibitors: TBX21
 [comp_3], IL12 [T cell - B cell border]
   PMID 33326765
2. id82150693 (biochemical reaction): plasmablast [T cell - B cell border] (species_120) => NEAT1 [T cell - B cell border]
3. d4ebb (biochemical reaction): Dendritic
cell [T cell - B cell border] => IL12 [T cell - B cell border]
4. id8ae5c53c (biochemical reaction): DN2 B cell [comp_3] => IRF8 [comp_3]
   PMID 33969476
   DN2 B cells express only low amounts of IRF8.
5. f0b2d: MHCII [comp_3] <=> B cell [comp_3]
6. idadf3fe89: PAX5 [T cell - B cell border] => TMSB10 [T cell - B cell border]
7. c1f28: STAT5A [comp_3] => BCL6 [comp_3]
8. c8362: STAT5A [comp_3] => Blimp1 [comp_3]
9. f1976 (biochemical reaction): Tfh cell  [comp_3] => IFN-γ
 [comp_3]
10. e2944: IFN-α [default] => α-GalCer [T cell - B cell border]
11. c2e0c: IFN-γ
 [T cell - B cell border] => T cell [T cell - B cell border]
12. c2776: TNF-α [T cell - B cell border] => T cell [T cell - B cell border]
13. id541c6810 (biochemical reaction): plasmablast [T cell - B cell border] (species_120) => XBP1 [T cell - B cell border]
14. id5d4d78c3 (biochemical reaction): DN2 B cell [comp_3] => plasma cell [T cell - B cell border]
   stimulators: IL-21 [T cell - B cell border] (species_61), TLR7 [T cell - B cell border]
   PMID 33969476, PMID 30314758
   DN2 B cells are prone to differentiate into plasma cells.
15. d979a (biochemical reaction): Tfh cell  [comp_3] => BTLA [comp_3]
   PMID 21636296
16. fdb21 (biochemical reaction): plasmablast [T cell - B cell border] (species_120) => IgM [T cell - B cell border] (species_129)
17. b8ba3 (biochemical reaction): B cell [comp_3] => plasmablast [T cell - B cell border] (species_120)
   stimulators: BAFF [T cell - B cell border], IRF4 [T cell - B cell border], IL-6 [comp_3], IL-4 [T cell - B cell border], IL12 [T cell - B cell border]
   PMID 26437243, PMID 33326765, PMID 34723157
18. a7901 (biochemical reaction): DN2 B cell [comp_3] => auto-
antibody [T cell - B cell border]
   stimulator: TLR7 [T cell - B cell border]
   PMID 33969476
19. ide74c7e50 (catalysis): B cell [comp_3] => DN2 B cell [comp_3]
   PMID 33969476
   DN2 B cells are closely related to activated naive B cells (aNAV).
20. f3a43: AID [Follicle ] => Somatic Hypermutation  [Follicle ]
21. id3f8edffe (biochemical reaction): Follicular 
dendritic cell [Follicle ] => APRIL [Follicle ]
22. id9ce97bca: APRIL [Follicle ] => AID [Follicle ]
23. f4882: CD40L [comp_3] => CD40 [comp_3]
24. id509026fe (biochemical reaction): Memory B 
cell [T cell - B cell border] => ea86e [T cell - B cell border]
25. id56ba8d20 (biochemical reaction): Dendritic
cell [T cell - B cell border] => CD11c [comp_3]
26. id1ee531d5: ETS1 [T cell - B cell border] => plasma cell [T cell - B cell border]
   PMID 30874345
   ETS1 inhibits plasma cell differentiation.
27. ided38f87c: STAT5A [comp_3] => IL-21 [comp_3]
28. id3d0001af: BACH2 [Follicle ] => FOXO1 [Follicle ]
29. iddb3fe50c: PAX5 [Follicle ] => XBP1 [Follicle ]
   PMID 12846803
   PAX-5 suppresses the expression of XBP-1, crucial for plasma cell differentiation.
30. id40f58628: CCL21 [default] => CCR7 [comp_3]
31. f7710 (biochemical reaction): Tfh cell  [comp_3] => PD1 [comp_3]
32. idee5e2ad5 (biochemical reaction): plasmablast [T cell - B cell border] (species_120) => TMSB10 [T cell - B cell border]
33. d17a5: TLR4 [T cell - B cell border] => Dendritic
cell [T cell - B cell border]
   PMID 15599405
34. id5ef162a6 (biochemical reaction): plasmablast [T cell - B cell border] (species_120) => ISG15 [T cell - B cell border]
35. ee978 (biochemical reaction): Memory B 
cell [T cell - B cell border] => IgG [T cell - B cell border]
36. id414ffdfa (biochemical reaction): IRF8 [comp_3] => BCR [comp_3]
37. id875a803e (biochemical reaction): plasmablast [T cell - B cell border] (species_120) => PTPRC [T cell - B cell border]
38. bed59: S [Macrophage] => IgM
 [Extrafollicular area]
39. d535d: B cell [comp_3] <=> ICOSL [comp_3]
40. e0bff (biochemical reaction): B cell [Follicle ] => plasma cell [T cell - B cell border]
41. id42aa33a1 (biochemical reaction): plasmablast [T cell - B cell border] (species_120) => MS4A1 [T cell - B cell border]
42. id8b549d69: IgG [T cell - B cell border] => N [T cell - B cell border]
43. aaa1d: CD40L [Follicle ] => CD40 [Follicle ]
44. b1b37: BCL6 [comp_3] => Blimp1 [comp_3]
   PMID 33326765
   BLIMP1 antagonizes Bcl6, which is necessary for Tfh differentiation.
45. fd197 (biochemical reaction): Somatic Hypermutation  [Follicle ] => Antibody diversification  [Follicle ]
46. id3bc6dbf7: CD11c [comp_3] => CD18 [comp_3]
47. e6fee: α-GalCer [T cell - B cell border] => caa8d [Follicle ]
   PMID 22868664
48. d39fc (biochemical reaction): B cell [Follicle ] => Memory B 
cell [T cell - B cell border]
   complete inhibitor: BACH2 [Follicle ]
49. a68b6 (biochemical reaction): B cell [Follicle ] => BCL6 [Follicle ]
50. id92c8964b: IRF4 [T cell - B cell border] => Class switch recombination
 [T cell - B cell border]
   PMID 26437243
   Low concentration of IRF4 stimulates CSR.
51. ee765 (biochemical reaction): plasmablast [Follicle ] => IgG [Follicle ]
52. e2025 (biochemical reaction): Tfh cell  [comp_3] => ICOS [comp_3]
53. e5f03: ICOS [comp_3] => ICOSL [comp_3]
54. db1db: CD1d [comp_3] => caa8d [Follicle ]
55. e4709 (catalysis): CXCR5 [Follicle ] => Class Switch Recombination [Follicle ]
56. id7c7a4f9e (biochemical reaction): plasmablast [T cell - B cell border] (species_120) => auto-
antibody [T cell - B cell border]
57. id5d2e7f0a: XBP1 [Follicle ] => plasma cell [T cell - B cell border]
58. idaa060c5e (biochemical reaction): plasmablast [T cell - B cell border] (species_120) => IFITM1 [T cell - B cell border]
59. id84bc4da0: PAX5 [Follicle ] => cca67 [Follicle ]
   PMID 12846803
   PAX5 activates the genes for the molecules of the BCR signalling pathway, including CD19, CD79a, syk, and BLNK, all expressed in germinal center B cells and downregulated in plasma cells.
60. cac48: TNF-α [comp_3] => B cell [comp_3]
   PMID 33326765
   TNFα is thought to generally suppress B cell responses.
61. c4a12: CD40L [default] => B cell [comp_3]
62. e3956 (catalysis): plasmablast [T cell - B cell border] (species_120) => plasma cell [T cell - B cell border]
   PMID 12846803
   The complete differentiation of plasmablasts into plasma cells requires the association of CD11c high dendritic cells
63. c3f41: CD1d [T cell - B cell border] <=> α-GalCer [T cell - B cell border]
64. b6e00 (catalysis): B cell [comp_3] => plasmablast [T cell - B cell border] (species_55)
65. c1408 (biochemical reaction): Memory B 
cell [T cell - B cell border] => IgM [T cell - B cell border] (species_45)
66. idc6cd4a63 (biochemical reaction): B cell [Follicle ] => cca67 [Follicle ]
67. b05f3 (catalysis): IgM
 [Extrafollicular area] => B cell [comp_3]
   PMID 22868664
   After B cells receive antigen signals via the surface Ig receptors, they migrate to the T - B border.
68. b21ea (biochemical reaction): Tfh cell [Follicle ] => IL-21 [Follicle ]
69. c4ede (biochemical reaction): Tfh cell [Follicle ] => CD40L [Follicle ]
70. iddf6073eb (biochemical reaction): plasmablast [T cell - B cell border] (species_120) => IFNG-AS1 [T cell - B cell border]
71. fbbc4: S [Follicle ] => IgM [Follicle ]
72. cfd8e (biochemical reaction): iNKT cell [T cell - B cell border] => caa8d [Follicle ]
73. idc3670584 (biochemical reaction): DN2 B cell [comp_3] => PRDM1 [T cell - B cell border]
74. id28e4c107: CXCR4 [T cell - B cell border] => CXCL12 [T cell - B cell border]
   CXCL12 is bound by CXCR4
75. idd99b7863 (biochemical reaction): Class switch recombination
 [T cell - B cell border] => Memory B 
cell [T cell - B cell border]
76. e1f19 (biochemical reaction): Class Switch Recombination [Follicle ] => plasmablast [Follicle ]
77. c4a13: BAFF [Follicle ] => AID [Follicle ]
   PMID 30874345
   BAFF/BLyS and APRIL may stimulate induction of AID and class switch recombination independently of CD40.
78. id4fb69fa2: Blimp1 [Follicle ] => PAX5 [Follicle ]
   PMID 12846803
   Blimp1 directly suppresses PAX5, necessary for germinal center formation.
79. ced24: IFN-γ
 [default] => B cell [comp_3]
   PMID 22868664
   CD40L and IL-4 stimulate the differentiation of B cells into extrafollicular plasmablasts that secrete IgM and IgG.
80. c4b66: PTCRA [comp_3] => MHCII [comp_3]
81. a5ff1: AID [Follicle ] => Class Switch Recombination [Follicle ]
82. ida1247f8d: IgG [T cell - B cell border] => S [T cell - B cell border]
83. cf8d3 (biochemical reaction): B cell [comp_3] => CXCR5 [Follicle ]
84. e6061: IL-6 [comp_3] => IL-21 [comp_3]
85. cb34c (biochemical reaction): plasmablast [T cell - B cell border] (species_55) => IgG [T cell - B cell border]
86. e08f4: B cell
 [Extrafollicular area] <=> IgM
 [Extrafollicular area]
87. f6c19: CD40 [comp_3] <=> B cell [comp_3]
88. idcb5fc440 (biochemical reaction): Follicular 
dendritic cell [Follicle ] => BAFF [Follicle ]
89. b9fa5 (biochemical reaction): Tfh cell  [comp_3] => BCL6 [comp_3]
90. f124e (biochemical reaction): Tfh cell  [comp_3] => IL-21 [comp_3]
91. id2d7f72bd (biochemical reaction): B cell [comp_3] => IGHV4-34 [comp_3]
92. idbce6ad42 (biochemical reaction): DN2 B cell [comp_3] => CRP [T cell - B cell border]
93. f31a7: AID [T cell - B cell border] => Somatic Hypermutation  [T cell - B cell border]
94. de81c: CXCL13 [comp_3] => Tfh cell [Follicle ]
95. a681a: IL12 [T cell - B cell border] => IFN-γ
 [T cell - B cell border]
96. id28198ed5: BACH2 [Follicle ] => Blimp1 [Follicle ]
97. e6811: IL6  [comp_3] => T cell [T cell - B cell border]
98. d450f (biochemical reaction): plasma cell [T cell - B cell border] => IgG [T cell - B cell border]
99. da6ab: N [Macrophage] => IgG
 [Extrafollicular area]
100. ide4585369: IL-6 [Follicle ] => plasmablast [Follicle ]
101. b1ed6: IL-2 [T cell - B cell border] => T cell [T cell - B cell border]
102. id24a85dff (biochemical reaction): plasmablast [T cell - B cell border] (species_120) => HSPA8 [T cell - B cell border]
103. id31c40a52: IgM [T cell - B cell border] (species_45) => S [T cell - B cell border]
104. b4058 (biochemical reaction): plasmablast [T cell - B cell border] (species_55) => IgM
 [T cell - B cell border]
105. cadd2 (biochemical reaction): iNKT cell [T cell - B cell border] => IgG [T cell - B cell border]
106. ae065: IRF4 [T cell - B cell border] => AID [T cell - B cell border]
   PMID 26437243
   Low concentration of IRF4 stimulates AID.
107. idba88e14d (biochemical reaction): DN2 B cell [comp_3] => IRF4 [T cell - B cell border]
108. fa3da (biochemical reaction): iNKT cell [T cell - B cell border] => IgM
 [T cell - B cell border]
109. id6afb0e64 (biochemical reaction): B cell [Follicle ] => CD69 [Follicle ]
110. a8339 (biochemical reaction): T cell [T cell - B cell border] => TBX21
 [comp_3]
111. de5cf (biochemical reaction): Follicular 
dendritic cell [Follicle ] => CXCL13 [comp_3]
112. id381d2378 (biochemical reaction): CXCR5 [comp_3] (species_87) => B cell [Follicle ]
   stimulators: IRF4 [T cell - B cell border], IRF8 [comp_3]
   PMID 26437243, PMID 30874345
   Migration from the initial T-B interaction site to the final differentiation site occurs in two steps. While CCR7 is slowly eliminated from the B cell surface, a EBI2 and CXCR5 driven relocattion to the interfollicular region occurs.
113. d3c65 (catalysis): B cell [Follicle ] => Somatic Hypermutation  [Follicle ]
114. id7cb67722 (biochemical reaction): Follicular 
dendritic cell [Follicle ] => IL-10 [Follicle ]
115. idde2332fd (biochemical reaction): B cell [comp_3] => Blimp1 [comp_3]
116. idd1a7ad03 (biochemical reaction): DN2 B cell [comp_3] => IgG [T cell - B cell border]
117. d533e: IgG [T cell - B cell border] => N [T cell - B cell border]
118. cc5f5: AID [T cell - B cell border] => Class switch recombination
 [T cell - B cell border]
119. e9d6d: STAT5A [comp_3] => CXCR5 [comp_3] (species_146)
   PMID 22318729
   STAT5 inhibits Tfh diferentiation by inhibiting expression of CXCR5.
120. idd5b605 (biochemical reaction): Follicular 
dendritic cell [Follicle ] => IL-6 [Follicle ]
121. id330ddc0d (biochemical reaction): DN2 B cell [comp_3] => ETS1 [T cell - B cell border]
122. idee2d3f37: CD40 [Follicle ] => ICOSL [Follicle ]
   PMID 25317561
   ICOSL on GC B cells is upregulated by CD40 signals, which promotes positive selection and formation of plasma cells
123. c696f (biochemical reaction): Tfh cell  [comp_3] => SAP
 [comp_3]
   PMID 21636296
124. b22be (biochemical reaction): B cell [comp_3] => IL-6 [comp_3]
   PMID 33326765
   Activated B cells secrete IL-6.
125. e648c (biochemical reaction): Tfh cell  [comp_3] => IL-4 [comp_3]
126. ida4584764: IL-6 [comp_3] => IgM [T cell - B cell border] (species_129)
127. c7c9a: S [Dendritic 
cell] => IgM
 [Extrafollicular area]
128. d935e: N [Dendritic 
cell] => IgG
 [Extrafollicular area]
129. f6ec5 (biochemical reaction): Class Switch Recombination [Follicle ] => Antibody diversification  [Follicle ]
130. fd6fd (biochemical reaction): Tfh cell  [comp_3] => Tfh cell [Follicle ]
   PMID 21636296
   Bcl6 is a necessary stimulator for for germinal center B cell differentiation
131. id6fe9f527: CXCL13 [comp_3] => CXCR5 [comp_3] (species_87)
132. id3b9d45a7: BCL6 [Follicle ] => Blimp1 [Follicle ]
133. id39e9aeb3: IgM
 [T cell - B cell border] => S [T cell - B cell border]
134. ac7a2 (biochemical reaction): Dendritic
cell [T cell - B cell border] => CD1d [T cell - B cell border]
135. dde03: IL12 [T cell - B cell border] => IL-21 [T cell - B cell border] (species_62)
136. a3546: IL-21 [comp_3] => B cell [comp_3]